Pathway figure: Metabolomic Analysis of the Effect of Freezing on Leaves of Malus sieversii (Ledeb.) M.Roem. Histoculture Seedlings
Paper: Metabolomic Analysis of the Effect of Freezing on Leaves of Malus sieversii (Ledeb.) M.Roem. Histoculture Seedlings. Yongfeng Su, et al. Int J Mol Sci. 2024 Jan;25(1). PMC10778857, F6

Caption: Enrichment analysis of KEGG: (a) sugar metabolism; (b) purine metabolism, pyrimidine metabolism, and vitamin 6B metabolic pathway; (c) amino acid metabolism; (d) linolenic and α-linolenic acid metabolism; (e) phenolics metabolism, flavonoid metabolism, and xanthone metabolism. The pentagrams are significant differences
